Pathway figure: Fruiting Body Development in Basidiomycete
Paper: Transcriptome Analysis and Its Application in Identifying Genes Associated with Fruiting Body Development in Basidiomycete Hypsizygus marmoreus . Jinjing Zhang, et al. PLoS One. 2015;10(4):e0123025. PMC4383556, F11

Caption: Light may play a crucial role during the first transition as determined by the potential involvement of tyrosinase (Tyr), the blue light transduction signal pathway (WC), the MAPK signaling pathway (MAPK), the cAMP signaling pathway (PKC) and the two-component system pathway (HDK). In addition, the cytochrome P450 (P450s) and alcohol dehydrogenase (adh) genes were active in this process to facilitate mycelial growth. During the second transition, pathways related to stress reactions, such as the MAPK signaling (Mkk1_2 and PBS2) and cAMP signaling (PKA) pathways, were active, as were NADPH oxidase enzyme (Noxs) and the genes encoding glucosidase (gld) and laccase (lcc). These pathways and genes might be associated with primordium initiation. During the last transition, pathways related to nitrogen starvation, such as nitrogen metabolism (ats, nrd), mTOR signaling (mTOR) and Ca2+signaling (Ca2+-ATPase), might be more important in fruit body maturation than in other stages. Genes encoding ribosomal protein (rbp), rho guanine nucleotide exchange factor scd1 (rho) and STE3-like pheromone receptor (ste3) had higher expression levels in fruit body maturation than in the other stages. The solid line indicates that the results were confirmed by transcriptomic analysis and RT-PCR; the dotted line indicates that the results were only confirmed by transcriptomic analysis.
